# PTK2
Organism: Homo sapiens
Modification: phosphorylation
Protein name: Focal adhesion kinase 1

Substrates and sites (the sources may list a subunit or partner of the modifying enzyme):
ACTN1: Tyr12 [HPRD, KEA, PhosphoNetworks, PhosphoSite, REACH, SIGNOR, Sparser, dbPTM, phosphoELM; PMID 11369769, 16291744, 19229129, 20159040, 23454549, 25860875, 29642469, 34099805]
ACTN4: Tyr4 [SIGNOR; PMID 23454549]; Tyr31 [SIGNOR; PMID 23454549]; Tyr265 [SIGNOR; PMID 23454549]
ATP2B4: Tyr1176 [HPRD, KEA, PhosphoSite, SIGNOR, phosphoELM; PMID 12540962, 9182531]; Tyr1212 [SIGNOR; PMID 12540962]
BCAR1: Tyr165 [PhosphoSite]; Tyr410 [PhosphoSite, REACH; PMID 19138410, 24939893]; Tyr456 [HPRD, PhosphoSite, phosphoELM]; Tyr653 [KEA; PMID 11604500, 12480533, 12972425, 8670206]; Tyr664 [HPRD, KEA, SIGNOR; PMID 12119061, 9360968, 9360983, 11604500, 8621540]; Tyr666 [HPRD, KEA, SIGNOR; PMID 9360983, 11604500]; Tyr710 [HPRD, PhosphoSite, phosphoELM]; Tyr712 [HPRD, PhosphoSite]
BECN1: Tyr233 [PhosphoSite, REACH, RLIMS-P; PMID 27994061]
BMX: Tyr40 [HPRD, KEA, PhosphoSite, phosphoELM; PMID 11331870]
CDCP1: Tyr734 [HPRD, PhosphoSite, phosphoELM]
CLDN11: Tyr191 [PhosphoSite]; Tyr192 [PhosphoSite]
CTNNB1: Tyr142 [PhosphoSite, REACH, SIGNOR, Sparser; PMID 22264731, 26274564, 27292568, 28057793, 28067792, 30134553]
CTTN: Tyr421 [REACH, RLIMS-P, SIGNOR, Sparser; PMID 22952866]; Tyr470 [REACH, SIGNOR, Sparser; PMID 22952866]; Tyr486 [REACH, SIGNOR, Sparser; PMID 22952866]
GIT1: Tyr321 [PhosphoSite]
GRB7: Tyr188 [PhosphoSite, dbPTM; PMID 19473962]; Tyr211 [PhosphoSite]; Tyr338 [PhosphoSite, dbPTM; PMID 19473962]; Tyr361 [PhosphoSite]
HDAC5: Tyr642 [PhosphoSite, Sparser; PMID 32612176]
ITGB7: Tyr753 [PhosphoSite]; Tyr758 [PhosphoSite]
LAT: Tyr171 [PhosphoSite]
NANOG: Tyr35 [PhosphoSite, REACH, SIGNOR; PMID 23708658, 26013997, 22493428]; Tyr174 [PhosphoSite, REACH, SIGNOR; PMID 23708658, 26013997, 22493428]
PTK2: Ser390 [HPRD, KEA; PMID 17192257]; Tyr397 [BEL-Large-Corpus, HPRD, KEA, Li2012, PhosphoSite, REACH, RLIMS-P, Reactome, SIGNOR, Sparser, phosphoELM; PMID 11314030, 12370821, 17016520, 20068231, 7509446, 7529876, 11602246, 15494733, 15611085, 17192257, 10047444, 10373530, 10385525, 10400703, 10430888, 10769034, 10791986, 10794722, 10816598, 10973994, 11278488, 11279163, 11313859, 11448998, 11468287, 11468295, 11787067, 11909938, 11943680, 12021278, 12083796, 12215217, 12391143, 12515828, 12531888, 12730223, 12738990, 12838315, 12876277, 12876384, 14604860, 14610060, 15302877, 15598735, 15617524, 15817454, 15967814, 16153436, 16195476, 16473349, 16728403, 16889663, 16917494, 17117420, 17303567, 17431114, 17524523, 17667909, 17828307, 18021457, 18171471, 18347068, 18349846, 18382658, 18562041, 18774960, 18793427, 18989950, 19030106, 19055942, 19138410, 19268501, 19272169, 19294408, 19297531, 19568240, 19668595, 19671193, 19695571, 19740433, 19776009, 19883375, 19923420, 20021699, 20308429, 20357007, 20530207, 20581846, 20616959, 20618991, 20724588, 20847951, 20955590, 21068464, 21119598, 21209368, 21281808, 21283581, 21289086, 21291406, 21318151, 21347357, 21350583, 21357465, 21401419, 21716326, 21887232, 21969470, 22022542, 22069492, 22070920, 22078467, 22105351, 22174684, 22204307, 22216254, 22264731, 22270917, 22276220, 22319618, 22402131, 22487216, 22505934, 22523556, 22710722, 22810307, 22814579, 22824793, 22880041, 22900044, 22900166, 22919583, 22952866, 22983197, 23028449, 23118988, 23209645, 23243059, 23264741, 23485561, 23515360, 23642017, 23721490, 23762397, 23792569, 23799510, 23812425, 23824717, 23985318, 24039841, 24040310, 24043698, 24043700, 24080910, 24091658, 24142503, 24169345, 24204647, 24260201, 24290759, 24360952, 24381802, 24637722, 24681892, 24703465, 24736807, 24772088, 24816556, 24858039, 24894151, 24911159, 25100946, 25193659, 25193862, 25226367, 25280866, 25300309, 25351103, 25415317, 25420768, 25611393, 25612833, 25868388, 25889845, 25918719, 25940440, 25942420, 25980494, 26068982, 26110647, 26186725, 26216901, 26294392, 26365310, 26381822, 26393679, 26406376, 26456697, 26501082, 26509633, 26517117, 26517238, 26542021, 26544178, 26549523, 26640543, 26689988, 26700725, 26833789, 26842895, 26848618, 26866924, 26893679, 26961176, 26975850, 26980710, 26984511, 26988603, 27022510, 27041993, 27127174, 27141946, 27176481, 27233075, 27244251, 27248472, 27306643, 27336608, 27402964, 27428469, 27438371, 27460083, 27542844, 27567948, 27602495, 27611942, 27708220, 27790061, 27796369, 27980455, 28067792, 28070224, 28108732, 28124908, 28188308, 28202937, 28222177, 28348210, 28360858, 28361970, 28367061, 28445805, 28688145, 28782937, 28956212, 29021002, 29351412, 29435030, 30187999, 30728047, 31811703, 7479864, 8824286, 8832401, 8941336, 9032297, 9148935, 9334354, 9374543, 9416004, 9425168, 9813103, 9864370]; Tyr407 [KEA, PhosphoSite, RLIMS-P, SIGNOR; PMID 15561106, 15694384, 17117420, 9790958]; Tyr576 [KEA, PhosphoSite, REACH, RLIMS-P, SIGNOR, phosphoELM; PMID 15561106, 16153436, 17192257, 7529876, 9507031, 10791986, 15694384, 20655298, 21716326, 25705585, 26247733, 27708220, 28360858, 28926938, 33731845]; Tyr577 [KEA, PhosphoSite, REACH, RLIMS-P, SIGNOR, phosphoELM; PMID 16153436, 7529876, 9507031, 15694384, 26247733, 28360858, 28926938, 33731845, 9790958]; Ser850 [HPRD, KEA; PMID 17192257]; Tyr861 [REACH, RLIMS-P, SIGNOR, Sparser; PMID 11839732, 15694384, 17667909, 21291406, 21682918, 21852560, 25868388, 28416479, 28956212]; Tyr925 [HPRD, KEA, Li2012, REACH, RLIMS-P; PMID 7997267, 8816475, 12370821, 11468287, 11839732, 14604860, 19494199, 21852560, 22710722, 27956712, 28416479, 9148935]
PXN: Tyr31 [BEL-Large-Corpus, HPRD, KEA, Li2012, NCI-PID, PhosphoSite, REACH, RLIMS-P, SIGNOR, Sparser, phosphoELM; PMID 11337490, 9658172, 10823820, 11774284, 12408869, 15107421, 15572663, 15817476, 16254239, 7537852, 10354709, 15212693, 15688067, 18713649, 19543320, 20473365, 20655620, 21281572, 22638989, 23936270, 24364863, 24642576, 25405379, 26053221, 26700725, 27402964, 27542844, 27669437, 27708220, 33823745, 7963537]; Tyr118 [BEL-Large-Corpus, HPRD, KEA, Li2012, NCI-PID, PhosphoSite, REACH, RLIMS-P, SIGNOR, Sparser, phosphoELM; PMID 17389395, 18669648, 18707149, 20068231, 9230116, 11774284, 15107421, 15572663, 15592455, 15817476, 16094384, 16254239, 7537852, 7615549, 10354709, 15212693, 15688067, 18713649, 19138410, 19543320, 20473365, 20655620, 21281572, 22044652, 22581436, 22638989, 23209645, 23936270, 24364863, 24885567, 25226367, 25268803, 25405379, 26053221, 26546726, 26700725, 27402964, 27542844, 27669437, 27708220, 28068967, 28214467, 28373581, 28427224, 28928239, 29127427, 30393912, 30571746, 33823745, 7963537]
RAC1: Tyr64 [PhosphoSite, REACH, Sparser; PMID 26816343, 29036929, 30544910]
RET: Tyr905 [HPRD, PhosphoSite, SIGNOR, phosphoELM; PMID 21454698]
SH3GL1: Tyr315 [KEA, PhosphoNetworks, PhosphoSite, SIGNOR, Sparser, phosphoELM; PMID 16054026, 33562737]
SHC1: Tyr427 [SIGNOR; PMID 9566877]
SRC: Tyr419 [NCI-PID, REACH, RLIMS-P, SIGNOR, Sparser; PMID 15277544, 15485841, 16679515, 17828307, 20955590, 22766276, 25724666, 28213315, 29036202, 31246957, 31940873, 32352989, 35257717]
TRIO: Tyr2796 [HPRD, KEA, PhosphoSite, SIGNOR, phosphoELM; PMID 12551902]
WASL: Tyr256 [NCI-PID, REACH, RLIMS-P, Reactome, Sparser, dbPTM; PMID 14676198, 21857884, 31916311, 16257963, 17389395, 18083107, 19534553]